Pratensein (cpd07406) in ModelSEED biochemistry

formula C16H11O6, charge -1, mass 300.0; SMILES COc1ccc(-c2coc3cc([O-])cc(O)c3c2=O)cc1O; InChIKey FPIOBTBNRZPWJW-UHFFFAOYSA-M

Synonyms: 3',5,7-trihydroxy-4'-methoxyisoflavone(1-); 3',5-dihydroxy-4'-methoxyisoflavone-7-olate; 3'-hydroxy-biochanin A; 3'-hydroxy-biochanin A(1-); 3'-hydroxybiochanin A(1-); 5-hydroxy-3-(3-hydroxy-4-methoxyphenyl)-4-oxo-4H-chromen-7-olate; 5-hydroxy-3-(3-hydroxy-4-methoxyphenyl)-4H-1-benzopyran-4-on-7-olate; pratensin

KEGG C10520; MetaCyc CPD-3622; ChEBI 61323

Formed in:
- NADPH + O2 + H+ + Biochanin A => H2O + NADP + Pratensein (rxn07590, EC 1.14.13.52)
- O2 + Biochanin A + Reduced flavin <=> H2O + H+ + Pratensein + Flavin (rxn41385, EC 1.14.14.88)
Consumed in:
- NADPH + O2 + H+ + Pratensein => 2 H2O + NADP + 5-Hydroxypseudobaptigenin (rxn16444, EC 1.14.21.8)
- NADPH + O2 + H+ + Pratensein => 2 H2O + NADP + 5-hydroxy-pseudobaptigenin (rxn21929, EC 1.14.21.8)
- O2 + Pratensein + Reduced flavin <=> 2 H2O + H+ + Flavin + 5-hydroxy-pseudobaptigenin (rxn42585, EC 1.14.19.63)
- O2 + Pratensein + reduced [NADPH--hemoprotein reductase] <=> 2 H2O + H+ + 5-hydroxy-pseudobaptigenin + oxidized [NADPH--hemoprotein reductase] (rxn49820)